Fzd2+Lrp5
Organism: Mus musculus

Ligands in cell-cell communication lists:
Wnt1 (Proto-oncogene Wnt-1): listed by CellChatDB v2, LIANA mouse consensus; WNT signalling; secreted signaling; KEGG: mmu04310; PMID 23209147
Wnt10a (Protein Wnt-10a): listed by CellChatDB v2, LIANA mouse consensus; WNT signalling; secreted signaling; KEGG: mmu04310; PMID 23209147
Wnt10b (Protein Wnt-10b): listed by CellChatDB v2, LIANA mouse consensus; WNT signalling; secreted signaling; KEGG: mmu04310; PMID 23209147
Wnt16 (Protein Wnt-16): listed by CellChatDB v2, LIANA mouse consensus; WNT signalling; secreted signaling; KEGG: mmu04310; PMID 23209147
Wnt2 (Protein Wnt-2): listed by CellChatDB v2, LIANA mouse consensus; WNT signalling; secreted signaling; KEGG: mmu04310; PMID 23209147
Wnt2b (Protein Wnt-2b): listed by CellChatDB v2, LIANA mouse consensus; WNT signalling; secreted signaling; KEGG: mmu04310; PMID 23209147
Wnt3 (Proto-oncogene Wnt-3): listed by CellChatDB v2, LIANA mouse consensus; WNT signalling; secreted signaling; KEGG: mmu04310; PMID 23209147
Wnt3a (Protein Wnt-3a): listed by CellChatDB v2, LIANA mouse consensus; WNT signalling; secreted signaling; KEGG: mmu04310; PMID 23209147
Wnt4 (Protein Wnt-4): listed by CellChatDB v2, LIANA mouse consensus; WNT signalling; secreted signaling; KEGG: mmu04310; PMID 23209147
Wnt6 (Protein Wnt-6): listed by CellChatDB v2, LIANA mouse consensus; WNT signalling; secreted signaling; KEGG: mmu04310; PMID 23209147
Wnt7a (Protein Wnt-7a): listed by CellChatDB v2, LIANA mouse consensus; WNT signalling; secreted signaling; KEGG: mmu04310; PMID 23209147
Wnt7b (Protein Wnt-7b): listed by CellChatDB v2, LIANA mouse consensus; WNT signalling; secreted signaling; KEGG: mmu04310; PMID 23209147
Wnt8a (Protein Wnt-8a): listed by CellChatDB v2, LIANA mouse consensus; WNT signalling; secreted signaling; KEGG: mmu04310; PMID 23209147
Wnt8b (Protein Wnt-8b): listed by CellChatDB v2, LIANA mouse consensus; WNT signalling; secreted signaling; KEGG: mmu04310; PMID 23209147
Wnt9a (Protein Wnt-9a): listed by CellChatDB v2, LIANA mouse consensus; WNT signalling; secreted signaling; KEGG: mmu04310; PMID 23209147
Wnt9b (Protein Wnt-9b): listed by CellChatDB v2, LIANA mouse consensus; WNT signalling; secreted signaling; KEGG: mmu04310; PMID 23209147
Wnt5b (Protein Wnt-5b): listed by LIANA mouse consensus